Ston1 (MGI:MGI:1924307)
Organism: Mus musculus
Type: Gene Ontology causal activity model

Annotated activities:
- Ston1 has cargo adaptor activity; input Cspg4 [direct assay: PMID 26437238]
- Ston1 acts causally upstream of or within substrate-dependent cell migration [mutant phenotype: PMID 26437238]
- Ston1 acts causally upstream of or within focal adhesion disassembly [mutant phenotype: PMID 26437238]
- Ston1 acts causally upstream of or within ruffle assembly [mutant phenotype: PMID 26437238]
- Ston1 acts causally upstream of or within platelet-derived growth factor receptor signaling pathway [mutant phenotype: PMID 26437238]
- Ston1 acts causally upstream of or within endocytosis (input Cspg4) [mutant phenotype: PMID 26437238]
- Ston1 acts causally upstream of or within focal adhesion assembly [mutant phenotype: PMID 26437238]
- Ston1 has protein binding; input Tfap2a [physical interaction: PMID 26437238]
- Ston1 has protein binding; input Cspg4 [physical interaction: PMID 26437238]
- Ston1 has protein binding; input Vcl [physical interaction: PMID 26437238]
Other statements:
- Ston1 (located in cell leading edge) [direct assay: PMID 26437238]
- Ston1 (located in cell projection) [direct assay: PMID 26437238]
- Ston1 (located in clathrin-coated pit) [direct assay: PMID 26437238]